Caption: Metabolic reprogramming in PAH favors glycolysis. Glucose brought across the plasma membrane by glucose transporters is phosphorylated by HK-2 bound to VDAC on the OMM. VDAC channels ATP generated by the ATP synthesizing machinery on the inner mitochondrial membrane, facilitating direct access of ATP to VDAC-bound HK-2. In this manner, HK-2 can convert glucose to G-6-P. To maintain this high rate of glycolytic metabolism and to stimulate proliferation, G-6-P rapidly distributes across two key metabolic routes: entry of G-6-P into the PPP for biosynthetic reactions; and conversion of G-6-P via the glycolytic pathway to lactic acid, which is transported out of the cell to regenerate NAD+ and maintain glycolysis. Some pyruvate is directed to the mitochondria to provide substrates for the TCA cycle for energy generation, as well as lipid and amino acid biosynthesis (not shown). ANT, adenine nucleotide translocator; ATP, adenosine triphosphate; HK-2, hexokinase-2; OMM, outer mitochondrial membrane; PAH, pulmonary arterial hypertension; PiC, inorganic phosphate carrier; PPP, pentose phosphate pathway; VDAC, voltage dependent anion channel.
Paper: Compartmentalization of Redox-Regulated Signaling in the Pulmonary Circulation. Stephen M. Black, et al. Antioxid Redox Signal. 2019 Oct 20;31(12):801-803. PMC6751389, F1
Pathway figure: Compartmentalization of Redox-Regulated Signaling in the Pulmonary Circulation
